Relations of Homo sapiens MLEC in Comparative Toxicogenomics Database, through Pathway Commons
This database curates links between chemicals and genes. Its gene-to-gene pairs are inferred by rule, often only because both genes are linked to the same chemical, so the cited papers may not show a direct effect.

MLEC has its expression controlled by INS [PMID 28628672].
MLEC is affected by 17beta-hydroxy-5alpha-androstan-3-one [PMID 29581250]; 3-isobutyl-1-methyl-7H-xanthine [PMID 28628672]; Arsenic [PMID 25304211]; Delta(9)-tetrahydrocannabinol [PMID 16597638]; Lactic Acid [PMID 30851411]; N(alpha)-methyl-L-tryptophan [PMID 31054353]; Selenium [PMID 19244175]; Vitamin E [PMID 19244175]; Zinc deficiency [PMID 22171008]; aflatoxin B1 [PMID 27153756]; bisphenol A [PMID 29275510, 37567409]; bisphenol F [PMID 28628672]; cisplatin [PMID 27392435]; copper(II) sulfate [PMID 19549813]; cyclosporin A [PMID 25562108]; dexamethasone [PMID 28628672]; diazinon [PMID 22964155]; diuron [PMID 35967413]; indometacin [PMID 28628672]; ivermectin [PMID 32959892]; leflunomide [PMID 28988120]; methyl methanesulfonate [PMID 23649840]; paracetamol [PMID 21420995, 22230336]; ribonucleotide; testosterone enanthate [PMID 17440010].
MLEC is affected by thapsigargin [PMID 22378314]; tunicamycin [PMID 22378314, 29453283]; valproic acid [PMID 17292431, 23179753, 25979313, 27188386].